A mathematical model

Component parameters
  values: R_gas_const = 8314.41 millijoule per mole kelvin, Temp = 310 kelvin, F = 96485 coulomb per mole
Component transmitter_release
  values: R = 0, kr_plus = 0.15 per uM per ms, kr_minus = 2.5 per ms, T_bar = 4000 uM
  d(R)/dtime = kr_plus * Ca * (1 - R) - kr_minus * R
  T = T_bar * R
Component calcium_concentration
  values: Ca_ex = 2000 uM, Dc = 220 micrometre2 per second, r = 10 nanometre, g_Ca = 1.2 pS, P = 0.006 mV per uM
  Ca_open = sigma / (2 * Dc * r * pi)
  sigma = (-5.182) * i_V
  i_V = g_Ca * P * 2 * F * V_post / (R_gas_const * Temp) * Ca_ex / (1 - exp(2 * F * V_post / (R_gas_const * Temp)))
  Ca = O * Ca_open + 0.1
Component rate_constants
  values: b = 0, kb_plus = 2000 per uM per ms, kb_minus = 1 per ms, kG_minus = 0.00025 per ms, kG2_minus = 0.016 per ms, kG3_minus = 1.024 per ms
  alpha = 0.45 * exp(V_post / 22)
  alpha_ = alpha / 8
  beta = 0.015 * exp((-V_post) / 14)
  beta_ = beta * 8
  d(b)/dtime = kb_plus * T * (1 - b) - kb_minus * b
  kG_plus = 3 * b / (680 + 320 * b)
Component C1
  values: C1 = 1
  d(C1)/dtime = beta * C2 + kG_minus * C_G1 - C1 * (4 * alpha + kG_plus)
Component C2
  values: C2 = 0
  d(C2)/dtime = 4 * alpha * C1 + 2 * beta * C3 + kG2_minus * C_G2 - C2 * (beta + 3 * alpha + kG_plus)
Component C3
  values: C3 = 0
  d(C3)/dtime = 3 * alpha * C2 + 3 * beta * C4 + kG3_minus * C_G3 - C3 * (2 * beta + 2 * alpha + kG_plus)
Component C4
  values: C4 = 0
  d(C4)/dtime = 2 * alpha * C3 + 4 * beta * O - C4 * (3 * beta + alpha)
Component O
  O = 1 - C1 - C2 - C3 - C4 - C_G1 - C_G2 - C_G3
  C_G = C_G1 + C_G2 + C_G3
Component C_G1
  values: C_G1 = 0
  d(C_G1)/dtime = beta_ * C_G2 + kG_plus * C1 - C_G1 * (4 * alpha_ + kG_minus)
Component C_G2
  values: C_G2 = 0
  d(C_G2)/dtime = 4 * alpha_ * C_G1 + 2 * beta_ * C_G3 + kG_plus * C2 - C_G2 * (beta_ + 3 * alpha_ + kG2_minus)
Component C_G3
  values: C_G3 = 0
  d(C_G3)/dtime = 3 * alpha_ * C_G2 + kG_plus * C3 - C_G3 * (2 * beta_ + kG3_minus)
Component membrane_post
  values: V_post = -65 mV, Cm = 1 uF per cm2
  d(V_post)/dtime = (-(i_Na_post + i_K_post + i_leak_post + i_syn)) / Cm
Component synaptic_current
  values: g_syn = 0.2 mS per cm2, V_syn = 0 mV
  i_syn = g_syn * b * (V_post - V_syn)
Component leak_current_post
  i_leak_post = 0.3 * (V_post + 54)
Component sodium_current_post
  i_Na_post = 120 * x_infinity^3 * (1 - n_post) * (V_post - 120)
  x_infinity = alpha_x / (alpha_x + beta_x)
  alpha_x = 0.2 * (V_post + 40) / (1 - 1 * exp((-(V_post + 40)) / 10))
  beta_x = 8 * exp(1 / (-(V_post + 65 / 18)))
Component potassium_current_post
  i_K_post = 36 * n_post^4 * (V_post + 77)
Component potassium_current_n_gate_post
  values: n_post = 0
  d(n_post)/dtime = alpha_n * (1 - n_post) - beta_n * n_post
  alpha_n = 0.02 * (V_post + 55) / (1 - exp((-(V_post + 55)) / 10))
  beta_n = 0.25 * exp((-(V_post + 65)) / 80)

This is Role for G protein G-beta-gamma isoform specificity in synaptic signal processing: a computational study (CellML model, repository ModelEngineering/ExplorerSB).

Publication: PMID 11976397

This CellML model represents the post-synaptic cell. The model runs in both OpenCell and COR, but the membrane only depolarises to -5 mV once as oposed to repeatedly depolarising to ~40 mV. The lack of repeated spikes is due to there being no simulus input. The post-synaptic model has to be coupled to the pre-synaptic for this to occur. The units of the CellML model have been checked and there are no inconsistencies (just equivalences).
ABSTRACT: Computational modeling is used to investigate the functional impact of G protein-mediated presynaptic autoinhibition on synaptic filtering properties. It is demonstrated that this form of autoinhibition, which is relieved by depolarization, acts as a high-pass filter. This contrasts with vesicle depletion, which acts as a low-pass filter. Model parameters are adjusted to reproduce kinetic slowing data from different Gbetagamma dimeric isoforms, which produce different degrees of slowing. With these sets of parameter values, we demonstrate that the range of frequencies filtered out by the autoinhibition varies greatly depending on the Gbetagamma isoform activated by the autoreceptors. It is shown that G protein autoinhibition can enhance the spatial contrast between a spatially distributed high-frequency signal and surrounding low-frequency noise, providing an alternate mechanism to lateral inhibition. It is also shown that autoinhibition can increase the fidelity of coincidence detection by increasing the signal-to-noise ratio in the postsynaptic cell. The filter cut, the input frequency below which signals are filtered, depends on several biophysical parameters in addition to those related to Gbetagamma binding and unbinding. By varying one such parameter, the rate at which transmitter unbinds from autoreceptors, we show that the filter cut can be adjusted up or down for several of the Gbetagamma isoforms. This allows for great synapse-to-synapse variability in the distinction between signal and noise.
The original paper reference is cited below:
Role for G Protein G-Beta-Gamma Isoform Specificity in Synaptic Signal Processing: A Computational Study, Richard Bertram, Michelle I. Arnot, and Gerald W. Zamponi, 2002,Journal of Neurophysiology , 87, 2612-2623. PubMed ID: 11976397